MNXR181930: aldehyde dehydrogenase [NAD(P)+]

Reaction: NADH (MNXM10) + (11E,13E)-icosa-11,13-dienoate (MNXM40793) = Palustradienal (MNXM7620) + NAD(+) (MNXM8) + H2O (WATER)
Not balanced or not checked.
Compounds:
- NADH (MNXM10; chebi:57945), C21H27N7O14P2, charge -2, SMILES NC(=O)C1=CN([C@@H]2O[C@H](COP(=O)([O-])OP(=O)([O-])OC[C@H]3O[C@@H](N4C=NC5=C4N=CN=C5N)[C@H](O)[C@@H]3O)[C@@H](O)[C@H]2O)C=CC1
- (11E,13E)-icosa-11,13-dienoate (MNXM40793; metacycM:CPD-9842), C20H35O2, charge -1, SMILES CCCCCC/C=C/C=C/CCCCCCCCCC(=O)[O-]
- Palustradienal (MNXM7620; chebi:81595), C20H30O, charge 0, SMILES CC(C)C1=CC2=C(CC1)[C@@]1(C)CCC[C@@](C)(C=O)[C@@H]1CC2
- NAD(+) (MNXM8; chebi:57540), C21H26N7O14P2, charge -1, SMILES NC(=O)C1=CC=C[N+]([C@@H]2O[C@H](COP(=O)([O-])OP(=O)([O-])OC[C@H]3O[C@@H](N4C=NC5=C4N=CN=C5N)[C@H](O)[C@@H]3O)[C@@H](O)[C@H]2O)=C1
- H2O (WATER; mnx:WATER), H2O, charge 0, SMILES [H]O[H]
EC numbers: 1.2.1.5 (aldehyde dehydrogenase [NAD(P)(+)])

The same reaction in each source database:
- ModelSEED rxn36620 (aldehyde dehydrogenase [NAD(P)+]; ALDEHYDE-DEHYDROGENASE-NADORNOP+-RXN.c.metaexp.CPD-8716_CPD-9842_NAD_NADH; ALDH; aldehyde:NAD(P)+ oxidoreductase): H2O + NAD + 4 H+ + Palustradienal = NADH + 11E, 13E-eicosadienoate
